Regulator: HMGB2
Type: protein
Organism: Homo sapiens
Identifier: P26583
Protein name: High mobility group protein B2

Targets:
- HMGB2 up-regulates the activity of POU2F1 by binding. PMID 7720710
- HMGB2 up-regulates the activity of POU2F2 by binding. PMID 7720710
- HMGB2 up-regulates the activity of POU3F1 by binding. PMID 7720710
- HMGB2 increases the expression of GFI1B by transcriptional regulation (indirect). PMID 19965638